# SFRP5
Organism: Homo sapiens
Protein name: Secreted frizzled-related protein 5

Ligands in cell-cell communication lists:
- WNT1 (Proto-oncogene Wnt-1): listed by CellPhoneDB v5; Signaling by WNT inhibition; ligand-ligand; inhibitory; PMID 12775774
- WNT11 (Protein Wnt-11): listed by CellPhoneDB v5; Signaling by WNT inhibition; ligand-ligand; inhibitory; PMID 12775774
- WNT16 (Protein Wnt-16): listed by CellPhoneDB v5; Signaling by WNT inhibition; ligand-ligand; inhibitory; PMID 12775774
- WNT2 (Protein Wnt-2): listed by CellPhoneDB v5; Signaling by WNT inhibition; ligand-ligand; inhibitory; PMID 12775774
- WNT2B (Protein Wnt-2b): listed by CellPhoneDB v5; Signaling by WNT inhibition; ligand-ligand; inhibitory; PMID 12775774
- WNT3 (Proto-oncogene Wnt-3): listed by CellPhoneDB v5; Signaling by WNT inhibition; ligand-ligand; inhibitory; PMID 12775774
- WNT3A (Protein Wnt-3a): listed by CellPhoneDB v5; Signaling by WNT inhibition; ligand-ligand; inhibitory; PMID 12775774
- WNT4 (Protein Wnt-4): listed by CellPhoneDB v5; Signaling by WNT inhibition; ligand-ligand; inhibitory; PMID 12775774
- WNT5A (Protein Wnt-5a): listed by CellPhoneDB v5; Signaling by WNT inhibition; ligand-ligand; inhibitory; PMID 12775774
- WNT5B (Protein Wnt-5b): listed by CellPhoneDB v5; Signaling by WNT inhibition; ligand-ligand; inhibitory; PMID 12775774
- WNT6 (Protein Wnt-6): listed by CellPhoneDB v5; Signaling by WNT inhibition; ligand-ligand; inhibitory; PMID 12775774
- WNT7A (Protein Wnt-7a): listed by CellPhoneDB v5; Signaling by WNT inhibition; ligand-ligand; inhibitory; PMID 12775774
- WNT7B (Protein Wnt-7b): listed by CellPhoneDB v5; Signaling by WNT inhibition; ligand-ligand; inhibitory; PMID 12775774
- WNT8A (Protein Wnt-8a): listed by CellPhoneDB v5; Signaling by WNT inhibition; ligand-ligand; inhibitory; PMID 12775774
- WNT8B (Protein Wnt-8b): listed by CellPhoneDB v5; Signaling by WNT inhibition; ligand-ligand; inhibitory; PMID 12775774
- WNT9A (Protein Wnt-9a): listed by CellPhoneDB v5; Signaling by WNT inhibition; ligand-ligand; inhibitory; PMID 12775774
- WNT9B (Protein Wnt-9b): listed by CellPhoneDB v5; Signaling by WNT inhibition; ligand-ligand; inhibitory; PMID 12775774